S-adenosyl-L-methionine biosynthesis in Shewanella putrefaciens (strain CN-32 / ATCC BAA-453)

Class: Amino-acid biosynthesis

Sub-pathway: S-adenosyl-L-methionine from L-methionine
Step 1 of 1: S-adenosylmethionine synthase, gene metK (Sputcn32_0871), UniProt A4Y3R7, EC 2.5.1.6
  L-methionine + ATP + H2O = S-adenosyl-L-methionine + phosphate + diphosphate [RHEA:21080]
  Cofactors: Mg(2+), K(+)
  Location: Cytoplasm
  Evidence for the pathway: by sequence model
